ST6GAL1 (Homo sapiens): relations recorded in Comparative Toxicogenomics Database
Gene-to-gene relations here were derived automatically, often by joining two papers through a shared chemical. They need not mean that one gene acts on the other.

ST6GAL1 controls expression of HIF1A [PMID 29475939]; PDK1 [PMID 29475939]; SLC2A1 [PMID 29475939]; SLC2A3 [PMID 29475939]; VEGFA [PMID 29475939].
ST6GAL1 has its expression controlled by NOG [PMID 27188386].
ST6GAL1 is affected by 17beta-estradiol [PMID 20106945]; 17beta-hydroxy-5alpha-androstan-3-one [PMID 29581250]; 2,3,7,8-tetrachlorodibenzodioxine [PMID 19692669, 20106945, 21724226, 33387578]; CGP 52608 [PMID 28238834]; N(alpha)-methyl-L-tryptophan [PMID 31054353]; O-methyleugenol [PMID 32234424]; Rosiglitazone [PMID 25572481]; aflatoxin B1 [PMID 19770486, 20106945, 22100608, 27153756]; aristolochic acid A [PMID 33212167]; atrazine [PMID 22378314]; benzo[a]pyrene [PMID 19770486, 20064835, 20106945, 27901495, 30157460, 32234424]; bisphenol A [PMID 21786754, 25181051, 27685785, 30903817, 35479511]; butanal [PMID 26079696]; carbamazepine [PMID 25979313]; carmustine [PMID 15980968]; cisplatin [PMID 27594783]; copper(II) chloride [PMID 17211630]; copper(II) sulfate [PMID 19549813]; cyclosporin A [PMID 20106945, 25562108, 27989131]; dorsomorphin [PMID 27188386]; ethyl methanesulfonate [PMID 23649840]; fonofos [PMID 22847954]; formaldehyde [PMID 23649840]; lithocholic acid [PMID 21224350]; methyl methanesulfonate [PMID 23649840].
ST6GAL1 is affected by nickel dichloride [PMID 17312168]; paracetamol [PMID 21420995, 29067470, 33387578]; parathion [PMID 22847954]; perfluorononanoic acid [PMID 32588087]; phenylmercury acetate [PMID 26272509, 27188386]; quercetin [PMID 21632981]; silicon dioxide [PMID 19073995, 25351596, 25895662]; sodium arsenite [PMID 28589171, 29301061, 32844245, 34032870, 35314868]; terbufos [PMID 22847954]; triclosan [PMID 29596926, 30510588]; valproic acid [PMID 25979313, 29154799, 29501571]; vorinostat [PMID 27188386]; zoledronic acid [PMID 20977926].
ST6GAL1 is in a complex with RORA.